Equation: 7-deoxycylindrospermopsin + 2-oxoglutarate + O2 = 7-epi-cylindrospermopsin + succinate + CO2
Left side:
- 7-deoxycylindrospermopsin [deoxycylindrospermopsin zwitterion]: CHEBI:143706; formula C15H21N5O6S, charge 0; SMILES C[C@H]1[C@@H](OS(=O)(=O)[O-])C[C@@H]2C[C@H](Cc3cc(=O)[nH]c(=O)[nH]3)NC3=[N+]2[C@@H]1CN3
- 2-oxoglutarate [2-oxoglutarate(2−)]: CHEBI:16810; formula C5H4O5, charge -2; SMILES O=C([O-])CCC(=O)C(=O)[O-]
- O2 [dioxygen]: CHEBI:15379; formula O2, charge 0; SMILES O=O
Right side:
- 7-epi-cylindrospermopsin [7-epi-cylindrospermopsin zwitterion]: CHEBI:143707; formula C15H21N5O7S, charge 0; SMILES C[C@H]1[C@@H](OS(=O)(=O)[O-])C[C@@H]2C[C@H]([C@H](O)c3cc(=O)[nH]c(=O)[nH]3)NC3=[N+]2[C@@H]1CN3
- succinate [succinate(2−)]: CHEBI:30031; formula C4H4O4, charge -2; SMILES O=C([O-])CCC(=O)[O-]
- CO2 [carbon dioxide]: CHEBI:16526; formula CO2, charge 0; SMILES O=C=O
Reaction SMILES (left to right): [H][C@]1(CC2=CC(=O)NC(=O)N2)C[C@@]2([H])C[C@H](OS(=O)(=O)[O-])[C@H](C)[C@@]3([H])CNC(=[N+]23)N1.O=C([O-])CCC(=O)C(=O)[O-].O=O>>[H][C@]12C[C@H](OS(=O)(=O)[O-])[C@H](C)[C@@]3([H])CNC(=[N+]13)N[C@@]([H])([C@H](O)C1=CC(=O)NC(=O)N1)C2.O=C([O-])CCC(=O)[O-].O=C=O
Status: approved, chemically balanced.

Literature: PMID:29653078

Enzyme classification: EC 1.14.11.70, 7-deoxycylindrospermopsin hydroxylase
Cross-references: MetaCyc RXN-20454; KEGG R12510
Comment: Published in: Mazmouz, R., Chapuis-Hugon, F., Pichon V., Mejean, A., and Ploux, O. "The last step of the biosynthesis of the cyanotoxins cylindrospermopsin and 7-epi-cylindrospermopsin is catalysed by CyrI, a 2-oxoglutarate-dependent iron oxygenase." Chem. Biochem. 12 (2011) 858–862. onlinelibrary.wiley.com/doi/full/10.1002/cbic.201000726
Rhea entry RHEA:61612.
